Pathway figure: Model for the regulation of gene expression by the Wg pathway
Paper: Osa-containing Brahma chromatin remodeling complexes are required for the repression of Wingless target genes. Russell T. Collins, et al. Genes Dev. 2000 Dec 15;14(24):3140-3152. PMC317146, F6

Caption: Model for the regulation of gene expression by the Wg pathway. See text for details. TF indicates a transcription factor that requires Wingless signaling for access to its binding site (TFBS). BTM indicates components of the basal transcriptional machinery.
